TIAM2: pathway-derived functional interactions
Reactome functional interaction network. Organism: Homo sapiens.

- TIAM2 acts on [activation, catalysis] RAC1.
- TIAM2 acts on [catalysis] RHOA, RHOB, RHOC.